A KEGG ortholog group

Pathways
* Two-component system (map02020)
* Biofilm formation - Pseudomonas aeruginosa (map02025)

Functional classification
* KEGG Orthology (KO) > Brite Hierarchies > Protein families: signaling and cellular processes > Secretion system
* KEGG Orthology (KO) > Brite Hierarchies > Protein families: signaling and cellular processes > Two-component system
* KEGG Orthology (KO) > Brite Hierarchies > Protein families: signaling and cellular processes > Bacterial motility proteins
* Secretion system > Type II secretion system > Pilin secretion/fimbrial assembly protein
* Two-component system > CheA family > ChpA-ChpB/PilGH (chemosensory)
* Bacterial motility proteins > Pilus system > Twitching motility proteins

This ortholog is twitching motility two-component system response regulator PilH.
KEGG ortholog K02658
Symbol: pilH

Genes in model organisms
* Pseudomonas aeruginosa PAO1: pilH
* Synechocystis sp. PCC 6803: sll1292, slr1042

Cross-references
* COG: COG0784
* GO: 0000156

References
* Whitchurch CB et al. Characterization of a complex chemosensory signal transduction system which controls twitching motility in Pseudomonas aeruginosa. Mol Microbiol 52:873-93 (2004) PMID:15101991 [Pseudomonas]
* Bertrand JJ et al. Genetic analysis of the regulation of type IV pilus function by the Chp chemosensory system of Pseudomonas aeruginosa. J Bacteriol 192:994-1010 (2010) PMID:20008072 [Pseudomonas]
* Gooderham WJ and Hancock RE. Regulation of virulence and antibiotic resistance by two-component regulatory systems in Pseudomonas aeruginosa. FEMS Microbiol Rev 33:279-94 (2009) doi:10.1111/j.1574-6976.2008.00135.x
